Relations of Homo sapiens ETFBKMT in Comparative Toxicogenomics Database, through Pathway Commons
Pathway Commons computed the links between genes from records about chemicals. Many just mean that two genes share a chemical or a treatment in the cited papers.

ETFBKMT has its expression controlled by NOG [PMID 27188386].
ETFBKMT is affected by 4,4'-sulfonyldiphenol [PMID 31601247]; aflatoxin B1 [PMID 30157460]; benzo[a]pyrene [PMID 27901495, 32234424]; butanal [PMID 26079696]; cisplatin [PMID 27392435]; cyclosporin A [PMID 27989131]; dorsomorphin [PMID 27188386]; nickel atom [PMID 25583101]; paracetamol [PMID 29067470, 33387578]; perfluorononanoic acid [PMID 25812627]; perfluorooctane-1-sulfonic acid [PMID 25812627]; perfluorooctanoic acid [PMID 25812627]; phenylmercury acetate [PMID 27188386]; sodium arsenite [PMID 28589171]; valproic acid [PMID 23179753, 25979313, 28001369].